# CRL3 E3 ubiquitin ligase complex, KLHL6 variant
Organism: Homo sapiens
Complex Portal accession: CPX-8064
Also called: CRL3-KLHL6 complex; BCR E3 ubiquitin ligase complex, KLHL6 variant
Assembly: Heterohexamer

E3 ubiquitin ligase which catalyzes the transfer of ubiquitin from an E2 enzyme to a substrate bound to a substrate receptor by promoting the formation of an isopeptide bond between the Ub carboxy-terminus and specific lysine side chains on the substrate. CRL3-KLHL6 may play a role in BCR signal transduction and formation of the full germinal center response.

Properties: The cullin protein (CUL3) acts as an assembly factor that provides a scaffold for assembly of a RING box-domain protein (RBX1) and a BTB (Bric-a-brac, Tramtrack, and Broad) domain-containing proteins as substrate receptor. The BTB adaptor domain dimerizes and recruits two CUL3 subunits into the CRL3 complex via an 8 amino acid N-terminal extension sequence of CUL3 which enables binding to the 3-box, a two-helix extension of the BTB domain, in a hydrophobic groove centrally located between the BTB and BACK domains of the adaptor. The BTB-containing proteins typically host a second protein-protein interaction domain, so that a single subunit functions as both adaptor and substrate-recognition module.

Gene Ontology: Cul3-RING ubiquitin ligase complex (GO:0031463); ubiquitin protein ligase activity (GO:0061630); proteasome-mediated ubiquitin-dependent protein catabolic process (GO:0043161); ubiquitin binding (GO:0043130)

Components:
- RBX1 (E3 ubiquitin-protein ligase RBX1, UniProt P62877), 2 copies
- CUL3 (Cullin-3, UniProt Q13618), 2 copies
- KLHL6 (Kelch-like protein 6, UniProt Q8WZ60), 2 copies

EC: 2.3.2.32
Reactome: R-HSA-976101
Evidence: biological system reconstruction evidence based on inference from background scientific knowledge used in manual assertion (ECO:0005547)
References: PMID 24959344, PMID 35580799, PMID 29249570, PMID 16166635